A lipid-related gene of Arabidopsis thaliana (LIPID MAPS Proteome Database).

Summary: member of homeodomain-leucine zipper family, acting as a differentiation-promoting transcription factor of the vascular meristems.
Function: Probable transcription factor involved in the regulation of vascular development. May promote differentiation of precambial and cambial cells. {ECO:0000269 PubMed:11402194, ECO:0000269 PubMed:15598805}.
Induction: By auxin. Repressed by miR165. {ECO:0000269 PubMed:17237362, ECO:0000269 PubMed:8575317}.
Similarity: Belongs to the HD-ZIP homeobox family. Class III subfamily. {ECO:0000305}.
Similarity: Contains 1 homeobox DNA-binding domain. {ECO:0000255 PROSITE-ProRule:PRU00108}.
Similarity: Contains 1 START domain. {ECO:0000255 PROSITE- ProRule:PRU00197}.
Subcellular Location: Nucleus {ECO:0000305}.
Subunit: Interacts with ESR1 and ESR2. {ECO:0000269 PubMed:17376809}.
GO function: lipid binding (IEA); sequence-specific DNA binding (IEA); sequence-specific DNA binding transcription factor activity (ISS)
GO process: cell differentiation (IEA); meristem initiation (IMP); positive regulation of cell differentiation (IMP); positive regulation of cell proliferation (IMP); primary shoot apical meristem specification (IMP); procambium histogenesis (IEP); response to auxin (IEP); transcription, DNA-templated (IEA); xylem development (IMP)
GO component: nucleus (IDA)
Domains: Basic-leucine zipper domain; Homeobox domain; Homeodomain-like; MEKHLA; START-like domain; START_lipid-bd_dom

Together, these records describe HB-8, homeobox-leucine zipper protein ATHB-8 (Arabidopsis thaliana).